Fbxo31 (F-box protein 31)
Mus musculus, UbiBrowser, known E3 ligase substrates

E3 family: F-box

Substrates (1):
- Ccnd1 (cyclin D1): PMID 22199232
